Ortholog: thienamycin biosynthesis protein ThnN
KEGG ortholog K18538
Symbol: thnN

[Reactions catalysed]
- L-Glutamate <=> L-Glutamate 5-semialdehyde (R13554)

[Pathways]
- Carbapenem biosynthesis (map00332)

[Cross-references]
- COG: COG0318

[References]
- Rodriguez M et al. Mutational analysis of the thienamycin biosynthetic gene cluster from Streptomyces cattleya. Antimicrob Agents Chemother 55:1638-49 (2011) doi:10.1128/AAC.01366-10
- Nunez LE et al. The biosynthetic gene cluster for the beta-lactam carbapenem thienamycin in Streptomyces cattleya. Chem Biol 10:301-11 (2003) doi:10.1016/S1074-5521(03)00069-3
